SynGO synapse annotation of Fgf7
Organism: Mus musculus
Type: Gene Ontology causal activity model
Rationale: Figure 3e-j: immunofluorescence imaging of FGF7 in cultured hippocampal neurons showed co-localization with inhibitory postsynapse marker protein Gephyrin (GPHN). Same results for both overexpressed FGF7-DsRed and endogenous FGF7. FGF7 did not colocalize with excitatory synapse marker proteins.. Experimental description: M&M: "Dissociated hippocampal cultures were prepared from E16.5-P0 WT, FGF22KO and FGF7KO mice as previously described" antibody: anti-FGF7 (1:100; Santa Cruz, H-73 and C-19) plasmid: "Expression plasmids for FGF22-EGFP and FGF7-DsRed were generated by subcloning the full-length mouse fgf22 or fgf7 cDNA (minus the stop codon) into the NheI-XhoI or EcoRI-ApaI sites of pEGFP-N1 or pDsRed2-N1 (Clontech) in frame."
Gene products: Fgf7

Annotated activities:
1. activity of Fgf7 [cell-based assay, confocal microscopy, immunodetection assay, over expression analysis: PMID 20505669]
   occurs in: postsynapse (part of GABA-ergic synapse (part of hippocampal formation)) [PMID 20505669]